lncRNAs in Wnt/B‐catenin signalling
‘Lnc’‐ing Wnt in female reproductive cancers: therapeutic potential of long non‐coding RNAs in Wnt signalling. Mei S Ong, et al. Br J Pharmacol. 2017 Dec;174(24):4684-4700. PMC5727316, Figure 1

lncRNAs in Wnt/β‐catenin signalling. UCA1 down‐regulates expression of GSK3β, resulting in the subsequent increase in stabilization and translocation of its substrate β‐catenin into the nucleus. Both UCA1 and CCAT2 are able to up‐regulate the expression of β‐catenin, leading to activation of downstream target genes. MALAT1 expression is induced by canonical Wnt/β‐catenin signalling, leading to an increase in cancer cell proliferative potential. NBAT1 modulates the canonical Wnt/β‐catenin signalling by inducing the expression of DKK1, a well‐known antagonist of the Wnt/β‐catenin signalling pathway.

Text mining of the figure suggests these Homo sapiens genes: GSK3A, APC, CTNNB1, UCA1, NBAT1, CCAT2
